4-deoxy-6-O-methyl-L-threo-hex-4-enopyranuronate (cpd34441) in ModelSEED biochemistry

formula C7H10O6, charge 0, mass 190.152; SMILES COC(=O)C1=C[C@H](O)[C@@H](O)C(O)O1; InChIKey KNJLRCXIQHOXIL-GRQBSOMGSA-N

Synonyms: methyl (4S,5R)-4,5,6-trihydroxy-5,6-dihydro-4H-pyran-2-carboxylate

MetaCyc CPD-21410; ChEBI 145031

Formed in:
- (nothing) => 4-deoxy-6-O-methyl-L-threo-hex-4-enopyranuronate (rxn47084, EC 4.2.2.e)
- [(1->4)-alpha-D-galacturonosyl methyl ester](n) <=> 4-deoxy-6-O-methyl-L-threo-hex-4-enopyranuronate + [(1->4)-alpha-D-galacturonosyl methyl ester](n-1) (rxn55256)